Complex: MRAS-PPP1CC-SHOC2 complex (trimer)
Species: Homo sapiens
Database: CORUM
Description: SHOC2 is as an essential scaffolding protein that engages both PP1C and RAS to dephosphorylate RAF N-terminal phosphoserine.
Functions: Ras protein signal transduction; regulation of MAPK cascade
Disease: Analyses show that fitness defects caused by SHOC2 inactivation in cancer cell lines are directly associated with the oncogenic activity of H/K/NRAS and are independent of MRAS.
Cell line: in vitro
Purification: molecular sieving; surface plasmon resonance; 3D electron microscopy
Reference: PMID 35768504

Subunits (3):
- MRAS (muscle RAS oncogene homolog): Ras-related protein M-Ras; 1 copies
- PPP1CC (protein phosphatase 1 catalytic subunit gamma): Serine/threonine-protein phosphatase PP1-gamma catalytic subunit; 1 copies
- SHOC2 (SHOC2 leucine rich repeat scaffold protein): Leucine-rich repeat protein SHOC-2; 1 copies
